Target: MYBPHL
Organism: Homo sapiens
Identifier: A2RUH7
Protein name: Myosin-binding protein H-like

Regulation collected from pathway and interaction resources:
- AR (Androgen receptor) regulates transcription of MYBPHL [HTRIdb; PMID 20610535]
- Binding partners, no direction known: GFAP [HuRI, IntAct; PMID 32296183, 32814053]

Intercellular roles and location: intracellular